RHEA:69084: acrolein + NAD(+) + H2O = acrylate + NADH + 2 H(+)

Left side:
- acrolein: CHEBI:15368; formula C3H4O, charge 0; SMILES C=CC=O
- NAD(+) [NAD(1−)]: CHEBI:57540; formula C21H26N7O14P2, charge -1; SMILES NC(=O)c1ccc[n+]([C@@H]2O[C@H](COP(=O)([O-])OP(=O)([O-])OC[C@H]3O[C@@H](n4cnc5c(N)ncnc54)[C@H](O)[C@@H]3O)[C@@H](O)[C@H]2O)c1
- H2O [water]: CHEBI:15377; formula H2O, charge 0; SMILES O
Right side:
- acrylate: CHEBI:37080; formula C3H3O2, charge -1; SMILES C=CC(=O)[O-]
- NADH [NADH(2−)]: CHEBI:57945; formula C21H27N7O14P2, charge -2; SMILES NC(=O)C1=CN([C@@H]2O[C@H](COP(=O)([O-])OP(=O)([O-])OC[C@H]3O[C@@H](n4cnc5c(N)ncnc54)[C@H](O)[C@@H]3O)[C@@H](O)[C@H]2O)C=CC1
- 2 x H(+) [hydron]: CHEBI:15378; formula H, charge 1; SMILES [H+]
Reaction SMILES (left to right): [H]C(=C)C([H])=O.NC(=O)C1=CC=C[N+]([C@@H]2O[C@H](COP(=O)([O-])OP(=O)([O-])OC[C@H]3O[C@@H](N4C=NC5=C4N=CN=C5N)[C@H](O)[C@@H]3O)[C@@H](O)[C@H]2O)=C1.[H]O[H]>>C=CC(=O)[O-].NC(=O)C1=CN([C@@H]2O[C@H](COP(=O)([O-])OP(=O)([O-])OC[C@H]3O[C@@H](N4C=NC5=C4N=CN=C5N)[C@H](O)[C@@H]3O)[C@@H](O)[C@H]2O)C=CC1.[H+].[H+]
Status: approved, chemically balanced.
Gene Ontology function: GO:0004029 aldehyde dehydrogenase (NAD+) activity
Specific form of: an aldehyde + NAD(+) + H2O = a carboxylate + NADH + 2 H(+) (RHEA:16185)

Enzymes curated in Swiss-Prot (24 proteins, 12 organisms):
- Homo sapiens (Human): ALDH1A1, Aldehyde dehydrogenase 1A1 (P00352; physiological direction left-to-right; experimental; PMID:22339434); ALDH2, Aldehyde dehydrogenase, mitochondrial (P05091; physiological direction left-to-right; experimental; PMID:22339434); ALDH9A1, 4-trimethylaminobutyraldehyde dehydrogenase (P49189; experimental; PMID:1799975)
- Bos taurus (Bovine): ALDH2, Aldehyde dehydrogenase, mitochondrial (P20000; physiological direction left-to-right; by similarity); ALDH1A1, Aldehyde dehydrogenase 1A1 (P48644; physiological direction left-to-right; by similarity); ALDH9A1, 4-trimethylaminobutyraldehyde dehydrogenase (Q2KJH9; by similarity)
- Equus caballus (Horse): ALDH2, Aldehyde dehydrogenase, mitochondrial (P12762; physiological direction left-to-right; by similarity); ALDH1A1, Aldehyde dehydrogenase 1A1 (P15437; physiological direction left-to-right; by similarity)
- Gallus gallus (Chicken): ALDH1A1, Aldehyde dehydrogenase 1A1 (P27463; physiological direction left-to-right; by similarity)
- Macaca fascicularis (Crab-eating macaque) (Cynomolgus monkey): ALDH1A1, Aldehyde dehydrogenase 1A1 (Q8HYE4; physiological direction left-to-right; by similarity)
- Mesocricetus auratus (Golden hamster): ALDH2, Aldehyde dehydrogenase, mitochondrial (P81178; physiological direction left-to-right; by similarity); ALDH1A1, Aldehyde dehydrogenase 1A1 (P86886; physiological direction left-to-right; by similarity)
- Mus musculus (Mouse): Aldh1a1, Aldehyde dehydrogenase 1A1 (P24549; physiological direction left-to-right; by similarity); Aldh2, Aldehyde dehydrogenase, mitochondrial (P47738; physiological direction left-to-right; by similarity); Aldh9a1, 4-trimethylaminobutyraldehyde dehydrogenase (Q9JLJ2; by similarity)
- Oryctolagus cuniculus (Rabbit): ALDH1A1, Aldehyde dehydrogenase 1A1 (Q8MI17; physiological direction left-to-right; by similarity)
- Ovis aries (Sheep): ALDH1A1, Aldehyde dehydrogenase 1A1 (P51977; physiological direction left-to-right; by similarity)
- Pongo abelii (Sumatran orangutan) (Pongo pygmaeus abelii): ALDH9A1, 4-trimethylaminobutyraldehyde dehydrogenase (Q5R8A4; by similarity); ALDH2, Aldehyde dehydrogenase, mitochondrial (Q5RF00; physiological direction left-to-right; by similarity)
- Rattus norvegicus (Rat): Aldh2, Aldehyde dehydrogenase, mitochondrial (P11884; physiological direction left-to-right; by similarity); Aldh1a1, Aldehyde dehydrogenase 1A1 (P51647; physiological direction left-to-right; by similarity); Aldh9a1, 4-trimethylaminobutyraldehyde dehydrogenase (Q9JLJ3; by similarity)
- Sus scrofa (Pig): ALDH9A1, 4-trimethylaminobutyraldehyde dehydrogenase (Q29228; by similarity); ALDH2, Aldehyde dehydrogenase, mitochondrial (Q2XQV4; physiological direction left-to-right; by similarity)

Literature: PMID:2071588
